A compound

## Properties
  Formula: C20H32
  Exact mass: 272.2504
  Mol weight: 272.47

## Reactions
  Geranylgeranyl diphosphate <=> this compound + Diphosphate (R11833, EC 4.2.3.168)

The compound described above: (3E,7E)-Dolathalia-3,7,11-triene
KEGG compound C21688
Also called: (7E,11E)-3,3,7,11,13a-Pentamethy1-2,3,5,6,9,10,13,13a-octahydro-1H-benzo[11]annulene

## Cross-references
  PubChem: 350078265
